EC 4.2.3.192: labda-7,13(16),14-triene synthase

Reaction catalysed:
- (13E)-labda-7,13-dien-15-yl diphosphate = labda-7,13(16),14-triene + diphosphate
Comments:
- Isolated from the bacterium Streptomyces clavuligerus.
Class: Lyases (EC 4.-.-.-) > Carbon-oxygen lyases (EC 4.2.-.-) > Acting on phosphates (EC 4.2.3.-)
Rhea reactions: (13E)-labda-7,13-dien-15-yl diphosphate = labda-7,13(16),14-triene + diphosphate (RHEA:54636)
Cofactors recorded on its proteins: Mg(2+) (1)

Swiss-Prot proteins (1 in 1 organisms):
- Streptomyces clavuligerus: SCLAV_p0491 (B5GRC8)
